Organism: Shewanella sp. (strain ANA-3)

Member: Phosphatidylglycerol--prolipoprotein diacylglyceryl transferase, gene lgt (Shewana3_3040), UniProt A0KZP6, EC 2.5.1.145
  L-cysteinyl-[prolipoprotein] + a 1,2-diacyl-sn-glycero-3-phospho-(1'-sn-glycerol) = an S-1,2-diacyl-sn-glyceryl-L-cysteinyl-[prolipoprotein] + sn-glycerol 1-phosphate + H(+) [RHEA:56712]
  Location: Cell inner membrane; Multi-pass membrane protein
  Function: Catalyzes the transfer of the diacylglyceryl group from phosphatidylglycerol to the sulfhydryl group of the N-terminal cysteine of a prolipoprotein, the first step in the formation of mature lipoproteins.
  Evidence for the pathway: by sequence model

Pathway: lipoprotein biosynthesis (diacylglyceryl transfer) (protein modification) in Shewanella sp. (strain ANA-3).
